Possible Homo sapiens genes, matched automatically to the figure's text: NTS, TRH, CRH, NPY, AGRP, POMC, CCK

Caption: Regions (outlined in grey): third ventricle (3rd V), arcuate nucleus of the hypothalamus (ARH), ventromedial hypothalamus (VMH), lateral hypothalamus (LHA), paraventricular nucleus of the hypothalamus (PVN), nucleus of the solitary tract (NTS), ventral tegmental area (VTA), nucleus accumbens (NAc), dorsal striatum (DS). Cell type: proopiomelanocortin (POMC), neuropeptide Y/agouti-related peptide, steroidogenic factor-1 (SF-1), orexin (OX), melanin-concentrating hormone (MCH), corticotropin-releasing hormone (CRH), thyrotropin-releasing hormone (TRH), glucagon-like peptide-1 (GLP-1), dopamine (DA). Top: Regions involved in the reward pathway. Development of addiction sees a change from the D2 to D1 DA receptor subtypes followed by decreased innervation to the NAc with a concomitant increase in SN DA output to the DS. Black lines are used to show projections between cell types and regions. If afferents have been characterized in the literature, they are defined as excitatory or inhibitory in this schematic. Red is used to denote when increased activity of a cell type is anorexigenic whereas green indicates an orexigenic response.
Paper: Estradiol and the Control of Feeding Behavior. HM Rivera, et al. Steroids. ;133:44-52. PMC5864536, F1
Pathway figure: Estradiol and the Control of Feeding Behavior
